Relations between molecules in a Homo sapiens pathway from PathBank.
These relations were computed from reaction records, so a cited paper may support only one of the underlying steps.

- ATP is used to produce adenosine 5'-monophosphate, diphosphate(4-).

Genes (0): 
Small molecules (3): ATP; adenosine 5'-monophosphate; diphosphate(4-)

Pathway: Arbekacin Action Pathway